Organism: Homo sapiens
Source: DisGeNet, disease

Members (3):
HTRA1, NRAS, SH3PXD2A

Category: Neurofibrosarcoma